Compound: Isoxathion
KEGG compound C14580
Also called: Karphos

[Properties]
Formula: C13H16NO4PS
Exact mass: 313.0538
Mol weight: 313.31

[Classification]
Pesticides > Pesticides > Insecticides > Organophosphorus insecticides

[Cross-references]
CAS: 18854-01-8
PubChem: 17395580
NIKKAJI: J3.456H
